GDC-0339
Type: synthetic organic

Targets:
Pim-1 proto-oncogene, serine/threonine kinase [PIM1] (inhibitor, inhibition; pKi 10.5; human; PMID 30715878)
Pim-2 proto-oncogene, serine/threonine kinase [PIM2] (inhibitor, inhibition; pKi 10.0; human; PMID 30715878)
Pim-3 proto-oncogene, serine/threonine kinase [PIM3] (inhibitor, inhibition; pKi 10.7; human; PMID 30715878)